IGHV3-48: pathway-derived functional interactions
Reactome functional interaction network. Organism: Homo sapiens.

- IGHV3-48 acts on [catalysis, same complex, shared input] VAV2, VAV3.
- IGHV3-48 acts on [catalysis] C2, C4A, C4B, GAB2, GRAP2, ITK, LAT, LAT2, LCP2, PRKCQ, RAC1, SHC1, TEC.
- IGHV3-48 acts on and is acted on by [activation, catalysis, same complex, shared input] C1QA, C1QB, C1QC.
- IGHV3-48 acts on and is acted on by [catalysis, same complex, shared input] BLNK, BTK, CD247, CD3G, CD79A, CD79B, FCGR1A, FCGR2A, FCGR3A, GRB2, IGHD, IGHG1, IGHG2, IGHG3, IGHG4, IGHM, IGHV1-2, IGKC, IGKV1-12, IGKV1-16, IGKV1-17, IGKV1-33, IGKV1-39, IGKV1-5, IGKV1D-12, IGKV1D-16, IGKV2-29, IGKV2-30, IGKV2D-28, IGKV2D-30, IGKV2D-40, IGKV3-11, IGKV3-15, IGKV3-20, IGKV3D-20, IGKV4-1, IGKV5-2, IGLC1, IGLC2, IGLC3, IGLC6, IGLC7, IGLV, IGLV1-40, IGLV1-44, IGLV1-47, IGLV1-51, IGLV2-11, IGLV2-14, IGLV2-23, IGLV2-8, IGLV3-1, IGLV3-19, IGLV3-21, IGLV3-25, IGLV3-27, IGLV6-57, IGLV7-43, NCK1, PLCG1, PLCG2, SH3KBP1, SOS1, V1-11, V1-13, V1-16, V1-20, V1-3, V1-5, V1-7, V1-9, V2-11, V2-15, V2-17, V2-19, V2-8, V3-2, V3-3, V3-4, V4-1, V4-2, V4-6, V5-1, V5-4, V5-6, VAV1.
- IGHV3-48 acts on and is acted on by [catalysis, shared input] IGHV, IGHV1-46, IGHV1-69, IGHV2-5, IGHV2-70, IGHV3-11, IGHV3-13, IGHV3-23, IGHV3-30, IGHV3-33, IGHV3-53, IGHV3-7, IGHV3-9, IGHV4-34, IGHV4-39, IGHV4-59, IGHV7-81.
- IGHV3-48 inhibits (-) and is acted on by [catalysis, inhibition, same complex] LYN.
- IGHV3-48 inhibits (-) and is acted on by [catalysis, inhibition] BLK, FYN.
- IGHV3-48 is acted on by [activation] CRP.
- IGHV3-48 is acted on by [catalysis, inhibition, same complex, shared input] SYK.
- IGHV3-48 is acted on by [catalysis] FGR, HCK, SRC, YES1.
- IGHV3-48 is functionally linked, without direction, to [same complex, same reaction, shared input] CD22, PTPN6.
- IGHV3-48 is functionally linked, without direction, to [same complex, shared input] CRK, DOCK1, ELMO1, ELMO2, FCAMR, FCER1A, FCER1G, FCGR2B, IGLL1, MS4A2, PIK3CA, PIK3CB, PIK3R1, PIK3R2, SERPING1, VPREB1, VPREB3.
- IGHV3-48 is functionally linked, without direction, to [same complex] AMBP, C1R, C1S, IGHA1, IGHA2, IGHE, JCHAIN.
- IGHV3-48 is functionally linked, without direction, to [shared input] ACTR2, ACTR3, ARPC1A, ARPC1B, ARPC2, ARPC3, ARPC4, ARPC5, MYH2, MYO1C.